Bone morphogenetic protein-4 (gene BMP-4, UniProt Q4LEV0, BMDBP01418)

Organism: Bos taurus
Type: enzyme
General function: Involved in growth factor activity

Associated metabolites:
Heparin